A biochemical reaction

[Equation]
Pentane-2,4-dione + Oxygen <=> Acetate + Methylglyoxal

[Compounds]
Oxygen (C00007, O2)
Acetate (C00033, C2H4O2)
Methylglyoxal (C00546, C3H4O2)
Pentane-2,4-dione (C15499, C5H8O2)

[Substrate-product pairs]
Acetate / Pentane-2,4-dione (RC01318)
Methylglyoxal / Pentane-2,4-dione (RC01841)

This reaction is acetylacetone:oxygen oxidoreductase.
KEGG reaction R07183

[Enzymes]
acetylacetone-cleaving enzyme (EC 1.13.11.50)

[Cross-references]
RHEA: 12880
